SynGO synapse annotation of Pcdh8
Organism: Rattus norvegicus
Type: Gene Ontology causal activity model
Rationale: Fig.7: "Arcadlin Antibody Suppresses Synaptic Transmission and Blocks LTP". Experimental description: Acute slices are of rat species: "For in vivo LTP studies, rats were implanted bilaterally with stimulating and recording electrodes in the perforant path and the hilus of the dentate gyrus as described previously (19). For in vitro LTP studies, hippocampal slices (500 μm) were prepared from rats (100-200 g) as described elsewhere ("

Annotated activities:
1. activity of Pcdh8 [field potential recording, pharmacological assay: PMID 10383464]
   part of: modulation of chemical synaptic transmission (occurs in Schaffer collateral - CA1 synapse) [PMID 10383464]

Gene products: Pcdh8